Curated chemical-gene interactions, Comparative Toxicogenomics Database
Organism: Xenopus laevis

Effects on cell and tissue processes:
- the compound results in increased pigmentation, in Tissues (PMID 26443706)

Compound: Serotonin Receptor Agonists (MeSH D017366)
